Pathway: tricarboxylic acid cycle
Organism: Neisseria meningitidis serogroup C (strain 053442)

Class: Carbohydrate metabolism

Sub-pathway: oxaloacetate from (S)-malate (quinone route)
Step 1 of 1: Probable malate:quinone oxidoreductase, gene mqo (NMCC_2061), UniProt A9M485, EC 1.1.5.4
  (S)-malate + a quinone = a quinol + oxaloacetate [RHEA:46012]
  Cofactors: FAD
  Evidence for the pathway: by sequence model

Sub-pathway: succinate from succinyl-CoA (ligase route)
Step 1 of 1: Succinate--CoA ligase [ADP-forming] subunit beta, gene sucC (NMCC_0902), UniProt A9M4F8, EC 6.2.1.5
  succinyl-CoA + ADP + phosphate => succinate + ATP + CoA [RHEA:17661]
  succinyl-CoA + GDP + phosphate => GTP + succinate + CoA [RHEA:22120]
  Cofactors: Mg(2+)
  Function: Succinyl-CoA synthetase functions in the citric acid cycle (TCA), coupling the hydrolysis of succinyl-CoA to the synthesis of either ATP or GTP and thus represents the only step of substrate-level phosphorylation in the TCA. The beta subunit provides nucleotide specificity of the enzyme and binds the substrate succinate, while the binding sites for coenzyme A and phosphate are found in the alpha subunit.
  Evidence for the pathway: by sequence model
